Pathway figure: MiRNAs involved in OA‐FLS inflammation
Paper: The emerging role of fibroblast‐like synoviocytes‐mediated synovitis in osteoarthritis: An update. Dafei Han, et al. J Cell Mol Med. 2020 Sep;24(17):9518-9532. PMC7520283, F1
Candidate Homo sapiens genes, from OCR of the figure and alias matching: MTOR, FOXO3, SP1, IL1B, CCL2

Caption: MiRNAs involved in OA‐FLS inflammation. TGF‐β1 enhanced FOXO3‐induced anti‐inflammatory effects in human OA‐FLS by suppressing miR‐92a through AMPK and p38 signalling pathway. TGF‐β1 promoted anti‐inflammatory HO‐1 generation in human OA‐FLS by blocking the synthesis of miR‐519b. Adipokine resistin enhanced the generation of MCP‐1 and promoted monocyte migration in human OA‐FLS by inhibiting miR‐33a and miR‐33b through activated PI3K/AKT/mROT signalling pathway. Adipokine visfatin enhanced IL‐6 and TNF‐α expression in human OA‐FLS by inhibiting miR‐199a‐5p via ERK, p38 and JNK signalling pathways. Soya‐cerebroside down‐regulated MCP‐1 expression in OA‐FLS by increasing miR‐432 through activated AMPK/AKT signalling pathway. PLCγ: Phospholipase Cγ; PKCα: Protein kinase C alpha; SP1: Specificity protein 1; VEGF: Vascular endothelial growth factor; MCP‐1/CCL2: Monocyte chemoattractant protein‐1/C‐C motif ligand 2
